Curated chemical-gene interactions, Comparative Toxicogenomics Database
Organism: Homo sapiens

The compound results in decreased phosphorylation of protein:
- AKT1 (PMID 31026422)

The compound results in decreased expression of mRNA:
- EZH2 (PMID 31026422)

The compound results in decreased expression of protein:
- EZH2 (PMID 31026422)

Effects on cell and tissue processes:
- AKT1 protein inhibits the reaction [the compound results in increased apoptotic process] (PMID 31026422)
- the compound results in increased apoptotic process (PMID 31026422)
- EZH2 protein affects the reaction [AKT1 protein inhibits the reaction [the compound results in increased apoptotic process]] (PMID 31026422)
- EZH2 protein inhibits the reaction [the compound results in increased apoptotic process] (PMID 31026422)
- AKT1 protein inhibits the reaction [the compound results in decreased cellular metabolic process] (PMID 31026422)
- the compound results in decreased cellular metabolic process (PMID 31026422)
- EZH2 protein affects the reaction [AKT1 protein inhibits the reaction [the compound results in decreased cellular metabolic process]] (PMID 31026422)
- EZH2 protein inhibits the reaction [the compound results in decreased cellular metabolic process] (PMID 31026422)

Compound: eudesmin (MeSH C105875)
